Organism: Homo sapiens
Source: DisGeNet, disease

Members (23):
1. ACHE, ADORA2A, ARC, ATXN7, CNR1, CRH, DRD1, DRD2, DRD3, FOLR1, FOSB, HTT, MICU1, NRG1, OPRM1, PDYN, SCN1A, SLC12A2, TSEN2, TSEN34, TSEN54, UTS2, XK

Category: Movement Disorders